OptFlux repository model iCyn731: Cysteine and methionine metabolism
Organism: an organism that the file does not name
19 reactions and 14 genes.
The model file names no subsystems; reactions are grouped by the subsystem or pathway that their identifiers have in BiGG, VMH, KEGG or MetaCyc, so a group may be only a fragment of its pathway.

1. S-Adenosyl-L-homocysteine hydrolase (rxn00141), EC 3.3.1.1
   H2O + S-Adenosyl-homocysteine => Homocysteine + Adenosine  (cytosol)
   Genes: Cyan7425_4402

2. 5-Methyltetrahydrofolate:L-homocysteine S-methyltransferase (rxn00693), EC 2.1.1.13
   Homocysteine + 5-Methyltetrahydrofolate => H+ + L-Methionine + Tetrahydrofolate  (cytosol)
   Genes: Cyan7425_3503

3. ATP:L-methione S-adenosyltransferase (rxn00126), EC 2.5.1.6
   H2O + ATP + L-Methionine => PPi + Phosphate + S-Adenosyl-L-methionine  (cytosol)
   Genes: Cyan7425_4132

4. N-Formyl-L-methionine amidohydrolase (rxn00455), EC 3.5.1.31
   H2O + N-Formyl-L-methionine => L-Methionine + Formate  (cytosol)
   Genes: Cyan7425_2533

5. 5'-Methylthioadenosine:orthophosphate (rxn01022), EC 2.4.2.28
   Phosphate + 5-Methylthioadenosine => Adenine + methylthioribose-1-phosphate  (cytosol)
   Genes: Cyan7425_3520

6. Methylthioadenosine methylthioribohydrolase (rxn01021), EC 3.2.2.16
   H2O + 5-Methylthioadenosine <=> Adenine + 5-Methylthio-D-ribose  (cytosol)
   Genes: Cyan7425_1844

7. S-Adenosyl-L-homocysteine homocysteinylribohydrolase (rxn00143), EC 3.2.2.9
   H2O + S-Adenosyl-homocysteine <=> Adenine + S-Ribosylhomocysteine  (cytosol)
   Genes: Cyan7425_1844

8. 5-Methylthio-5-deoxy-D-ribose-1-phosphate ketol-isomerase (rxn03057), EC 5.3.1.23
   methylthioribose-1-phosphate <=> methylthioribulose-1-phosphate  (cytosol)
   Genes: Cyan7425_3816

9. Acetyl-CoA:L-homoserine O-acetyltransferase (rxn01303), EC 2.3.1.31
   Acetyl-CoA + L-Homoserine <=> CoA + O-Acetyl-L-homoserine  (cytosol)
   Genes: Cyan7425_0283 or Cyan7425_2859

10. O-Acetyl-L-homoserine acetate-lyase (adding methanethiol) (rxn00952), EC 2.5.1.47
   H2S + O-Acetyl-L-homoserine => H+ + Acetate + Homocysteine  (cytosol)
   Genes: Cyan7425_5034 or Cyan7425_4559

11. O-Acetyl-L-homoserine succinate-lyase (adding cysteine) (rxn02302), EC 2.5.1.49
   Acetate + Cytidine => O-Acetyl-L-homoserine + L-Cysteine  (cytosol)
   Genes: Cyan7425_2860

12. L-Cysteine L-homocysteine-lyase (deaminating) (rxn00566), EC 4.4.1.1
   H2O + L-Cysteine => NH3 + Pyruvate + H2S  (cytosol)
   Genes: Cyan7425_1266

13. L-Cystine Lysteine-lyase (deaminating) (rxn01735), EC 4.4.1.1
   H2O + Cytidine <=> NH3 + Pyruvate + Thiocysteine  (cytosol)
   Genes: Cyan7425_1266

14. O3-Acetyl-L-serine acetate-lyase (adding hydrogen sulfide) (rxn00649), EC 2.5.1.47
   H2S + O-Acetyl-L-serine => H+ + Acetate + L-Cysteine  (cytosol)
   Genes: Cyan7425_5034 or Cyan7425_4559

15. O3-Acetyl-L-serine acetate-lyase (adding hydrogen sulfide) (rxn02246), EC 2.5.1.48
   O-Acetyl-L-serine + H2S2O3 <=> Acetate + S-sulfocysteine  (cytosol)
   Genes: Cyan7425_2860

16. O-Succinyl-L-homoserine succinate-lyase (adding cysteine) (rxn05957), EC 2.5.1.48
   H2S + O-Succinyl-L-homoserine => H+ + Succinate + Homocysteine  (cytosol)
   Genes: Cyan7425_2860

17. O-Acetyl-L-homoserine acetate-lyase (adding methanethiol) (rxn06078), EC 2.5.1.49
   O-Acetyl-L-homoserine + trdrd + H2S2O3 => Acetate + Sulfite + Homocysteine + trdox  (cytosol)
   Genes: Cyan7425_2860

18. serine O-acetyltransferase (rxn00423), EC 2.3.1.30
   Acetyl-CoA + L-Serine <=> CoA + O-Acetyl-L-serine  (cytosol)
   Genes: Cyan7425_0397

19. O-Succinyl-L-homoserine succinate-lyase (adding cysteine) (rxn00740), EC 2.5.1.48
   H2O + O-Succinyl-L-homoserine => NH3 + H+ + Succinate + 2-Oxobutyrate  (cytosol)
   Genes: Cyan7425_2860